MNXR118713: oleoyl-CoA 12-hydroxylase

Reaction: a [glycerolipid]-lesquerolate (MNXM147407) + 2 an oxidized b-type cytochrome (MNXM726594) + H2O (WATER) = (11Z)-icos-11-enoyl group (MNXM55550) + 2 a reduced b-type cytochrome (MNXM726611) + O2 (MNXM735438)
Not balanced or not checked.
Compounds:
- a [glycerolipid]-lesquerolate (MNXM147407; metacycM:CPD-17400), C20H37O2*, charge 0, SMILES [*]C(=O)CCCCCCCCC/C=C\C[C@H](O)CCCCCC
- an oxidized b-type cytochrome (MNXM726594; metacycM:Cytochromes-B-Oxidized), C34H30FeN4O4*, charge -1, SMILES [*][Fe-]123N4C5=CC6=[N+]1C(=CC1=C(C=C)C(C)=C(C=C7C(C)=C(CCC(=O)[O-])C(=[N+]72)C=C4C(CCC(=O)[O-])=C5C)N13)C(C)=C6C=C
- H2O (WATER; mnx:WATER), H2O, charge 0, SMILES [H]O[H]
- (11Z)-icos-11-enoyl group (MNXM55550; chebi:32427), C20H37O*, charge 0, SMILES [*]C(=O)CCCCCCCCC/C=C\CCCCCCCC
- a reduced b-type cytochrome (MNXM726611; metacycM:Cytochromes-B-Reduced), C34H30FeN4O4*, charge -2, SMILES [*][Fe-2]123N4C5=CC6=[N+]1C(=CC1=C(C=C)C(C)=C(C=C7C(C)=C(CCC(=O)[O-])C(=[N+]72)C=C4C(CCC(=O)[O-])=C5C)N13)C(C)=C6C=C
- O2 (MNXM735438; chebi:15379), O2, charge 0, SMILES O=O
EC numbers: 1.14.18.4 (phosphatidylcholine 12-monooxygenase)

The same reaction in each source database:
- MetaCyc RXN-14488 (oleoyl-CoA 12-hydroxylase): a [glycerolipid]-(11Z)-eicosenoate + 2 a ferrocytochrome b5 + dioxygen + 2 H+ => a [glycerolipid]-lesquerolate + 2 a ferricytochrome b5 + H2O
